PGM1 deficiency in N-glycan precursor biosynthesis
KEGG network element N00674, Homo sapiens
Type: Variant

## Definition
Glc-6P -- PGM1*

## Steps
1. The mutant PGM1* fails to act on Glc-6P (alpha-D-Glucose 6-phosphate).

## Variants
* 5236v1  PGM1 deficiency

## Metabolites
* alpha-D-Glucose 6-phosphate (C00668)

## Genes
* PGM1; phosphoglucomutase 1 (GeneID 5236)

## Network maps
* N-Glycan biosynthesis (nt06015)

## Pathways
* Amino sugar and nucleotide sugar metabolism (hsa00520)

## Diseases
* Congenital disorders of glycosylation type I (H00118)

## References
* Tegtmeyer LC et al. Multiple phenotypes in phosphoglucomutase 1 deficiency. N Engl J Med 370:533-42 (2014) doi:10.1056/NEJMoa1206605
